Type: chemical
Organism: Homo sapiens

Targets:
- [this chemical] down-regulates the activity of FGFR1 by chemical inhibition. PMID 18559524
- [this chemical] down-regulates the activity of FGFR2 by chemical inhibition. PMID 18559524
- [this chemical] down-regulates the activity of FGFR3 by chemical inhibition. PMID 18559524
- [this chemical] down-regulates the activity of FGFR4 by chemical inhibition. PMID 18559524
- [this chemical] down-regulates the activity of FLT1 by chemical inhibition. PMID 18559524
- [this chemical] down-regulates FLT1 by chemical inhibition. Other
- [this chemical] down-regulates FLT4 by chemical inhibition. Other
- [this chemical] down-regulates the activity of FLT4 by chemical inhibition. PMID 18559524
- [this chemical] down-regulates the activity of KDR by chemical inhibition. PMID 18559524
- [this chemical] down-regulates KDR by chemical inhibition. Other
- [this chemical] down-regulates the activity of PDGFRA by chemical inhibition. PMID 18559524
- [this chemical] down-regulates the activity of PDGFRB by chemical inhibition. PMID 18559524

Regulator: nintedanib
Identifier: CHEBI:85164